Operon: gdhA
Species: Escherichia coli K-12 MG1655
Database: RegulonDB 14.5
Location: 1842371-1843714, forward strand
Promoter sequences: the transcription start is the capital letter

Genes in order:
1. gdhA (b1761): glutamate dehydrogenase

Transcription units:
- gdhA, from promoter gdhAp (sigma70), start -63 from gdhA, sequence ctttcctgggtcatttttttcttgcttaccgtcacattcttgatggtatagtcgaaaactGcaaaagcacatgacataaac; activated by FNR, [2Fe-2S] cluster, ArgP; repressed by [2Fe-2S] cluster, CRP-cyclic-AMP, Nac. Strong evidence, PMID 2465204, 21272324, 9785451.
